Pyruvate metabolism in Ligilactobacillus salivarius DSM 20555 = ATCC 11741
Subsystem of Koduru2022 - Lactobacillus salivarius ATCC 11741 (BioModels MODEL2210190008), a genome-scale metabolic model of Ligilactobacillus salivarius DSM 20555 = ATCC 11741. It holds 21 reactions and 22 genes.

1. alcohol dehydrogenase (ethanol: NAD) (ALCD2x), EC 1.1.1.1
   Ethanol + Nicotinamide adenine dinucleotide ⇌ Acetaldehyde + H+ + Nicotinamide adenine dinucleotide - reduced  (cytoplasm)
   Genes: COBRAProtein10 [HMPREF0545_RS01130] or COBRAProtein12 [HMPREF0545_RS01500] or COBRAProtein10 [HMPREF0545_RS01130]

2. acetaldehyde dehydrogenase (acetylating) (ACALD), EC 1.2.1.10
   Acetaldehyde + Coenzyme A + Nicotinamide adenine dinucleotide ⇌ Acetyl-CoA + H+ + Nicotinamide adenine dinucleotide - reduced  (cytoplasm)
   Genes: COBRAProtein12 [HMPREF0545_RS01500]

3. pyruvate dehydrogenase (dihydrolipoamide) reversible (PDHbr), EC 2.3.1.12
   S-Acetyldihydrolipoamide + Coenzyme A ⇌ Acetyl-CoA + Dihydrolipoamide  (cytoplasm)
   Genes: COBRAProtein25 [HMPREF0545_RS06735]

4. Formate C-acetyltransferase (PFL), EC 2.3.1.54
   Coenzyme A + Pyruvate ⇌ Acetyl-CoA + Formate  (cytoplasm)
   Genes: COBRAProtein353 [HMPREF0545_RS01675] and COBRAProtein352 [HMPREF0545_RS01670]

5. acetyl CoA phosphate acetyltransferase (PTAr), EC 2.3.1.8
   Acetyl-CoA + Phosphate ⇌ Acetyl phosphate + Coenzyme A  (cytoplasm)
   Genes: COBRAProtein414 [HMPREF0545_RS05805]

6. acylphosphatase (ACYP_2), EC 3.6.1.7
   Acetyl phosphate + H2O → Acetate + H+ + Phosphate  (cytoplasm)
   Genes: COBRAProtein32 [HMPREF0545_RS03040]

7. Pyruvate dehydrogenase (dihydrolipoamide dehydrogenase) reversible (PDHcr), EC 1.8.1.4
   Dihydrolipoamide + Nicotinamide adenine dinucleotide ⇌ H+ + Lipoamide + Nicotinamide adenine dinucleotide - reduced  (cytoplasm)
   Genes: COBRAProtein26 [HMPREF0545_RS06740]

8. pyruvate dehydrogenase (acetyl-transferring) (PDHa), EC 1.2.4.1
   H+ + Lipoamide + Pyruvate → S-Acetyldihydrolipoamide + CO2  (cytoplasm)
   Genes: COBRAProtein24 [HMPREF0545_RS06730] and COBRAProtein23 [HMPREF0545_RS06725]

9. aldehyde dehydrogenase (acetaldehyde, NAD) (ALDD2x), EC 1.2.1.3
   Acetaldehyde + H2O + Nicotinamide adenine dinucleotide → Acetate + 2 H+ + Nicotinamide adenine dinucleotide - reduced  (cytoplasm)
   Genes: COBRAProtein59 [HMPREF0545_RS09390]

10. L-lactate dehydrogenase (LDH_L), EC 1.1.1.27
   L-Lactate + Nicotinamide adenine dinucleotide ⇌ H+ + Nicotinamide adenine dinucleotide - reduced + Pyruvate  (cytoplasm)
   Genes: COBRAProtein292 [HMPREF0545_RS08645] or COBRAProtein291 [HMPREF0545_RS03665]

11. D-lactate dehydrogenase (LDH_D), EC 1.1.1.28
   D-Lactate + Nicotinamide adenine dinucleotide ⇌ H+ + Nicotinamide adenine dinucleotide - reduced + Pyruvate  (cytoplasm)
   Genes: COBRAProtein289 [HMPREF0545_RS01565] or COBRAProtein290 [HMPREF0545_RS02185]

12. pyruvate carboxylase (PC), EC 6.4.1.1
   ATP + Bicarbonate + Pyruvate → ADP + H+ + Oxaloacetate + Phosphate  (cytoplasm)
   Genes: COBRAProtein350 [HMPREF0545_RS03705]

13. oxaloacetate decarboxylase (OAADC), EC 4.1.1.3
   H+ + Oxaloacetate → CO2 + Pyruvate  (cytoplasm)
   Genes: COBRAProtein300 [HMPREF0545_RS09320]

14. pyruvate oxidase (PYROX), EC 1.2.3.3
   H+ + O2 + Phosphate + Pyruvate → Acetyl phosphate + CO2 + Hydrogen peroxide  (cytoplasm)
   Genes: COBRAProtein423 [HMPREF0545_RS08600] or COBRAProtein424 [HMPREF0545_RS08830]

15. Pyruvate oxygen 2 oxidoreductase phosphorylating (POX2), EC 1.2.3.3
   H2O + H+ + 1.5 O2 + Phosphate + Pyruvate → Acetyl phosphate + CO2 + 2 Hydrogen peroxide  (cytoplasm)
   Genes: COBRAProtein424 [HMPREF0545_RS08830]

16. S Lactate ferricytochrome c 2 oxidoreductase (L-LACD), EC 1.1.2.3
   2 Ferricytochrome c + L-Lactate ⇌ 2 Ferrocytochrome c + Pyruvate  (cytoplasm)
   Genes: COBRAProtein292 [HMPREF0545_RS08645]

17. phosphoenolpyruvate synthase (PPS), EC 2.7.9.2
   ATP + H2O + Pyruvate → AMP + 2 H+ + Phosphoenolpyruvate + Phosphate  (cytoplasm)
   Genes: COBRAProtein564 [HMPREF0545_RS03915]

18. phosphoenolpyruvate carboxykinase (PPCK), EC 4.1.1.49
   ATP + Oxaloacetate → ADP + CO2 + Phosphoenolpyruvate  (cytoplasm)
   Genes: COBRAProtein393 [HMPREF0545_RS09760]

19. lactoylglutathione lyase (LGTHL), EC 4.4.1.5
   Reduced glutathione + Methylglyoxal → (R)-S-Lactoylglutathione  (cytoplasm)
   Genes: COBRAProtein535 [HMPREF0545_RS06415]

20. D-lactate dehydratase (GLYOX3), EC 4.2.1.130
   H2O + Methylglyoxal → H+ + D-Lactate  (cytoplasm)
   Genes: COBRAProtein535 [HMPREF0545_RS06415]

21. malic enzyme (NADP) (ME2), EC 1.1.1.40
   L-Malate + Nicotinamide adenine dinucleotide phosphate → CO2 + Nicotinamide adenine dinucleotide phosphate - reduced + Pyruvate  (cytoplasm)
   Genes: COBRAProtein300 [HMPREF0545_RS09320]